# CPA4
Organism: Homo sapiens

Complexes listed under this subunit:
CPA4 x2 [PDB; PDB:2boa]
LXN x2, CPA4 x2 [PDB, hu.MAP2; PDB:2bo9]